Pathway figure: Hormonal Regulation of the Repair of UV Photoproducts in Melanocytes by the Melanocortin Signaling Axis
Paper: Hormonal Regulation of the Repair of UV Photoproducts in Melanocytes by the Melanocortin Signaling Axis. Stuart G. Jarrett, et al. Photochem Photobiol. ;93(1):245-258. PMC5315647, Figure 9
Text mining of the figure suggests these Homo sapiens genes: ASIP, ATR, XPA

Caption: In melanocytes, enhancement of nucleotide excision repair by cAMP is dependent on a post-translational modification of ATR. MC1R activation by melanocortins results in PKA-induced phosphorylation of ATR at the S435 residue. This event promotes binding between XPA and ATR in the nucleus and together ATR and XPA localize to UV photodamage in an accelerated and enhanced manner. MC1R agonists α-MSH or ACTH activate PKA-mediated ATR phosphorylation and nucleotide excision repair whereas MC1R antagonists ASIP or βD3 inhibit this repair-enhancing pathway. In this way, genomic stability and susceptibility to UV mutagenesis in melanocytes may be hormonally influenced.
